Pathway figure: Dynamic Changes in the Bridging Collaterals of the Basal Ganglia Circuitry Control Stress-Related Behaviors in Mice
Paper: Dynamic Changes in the Bridging Collaterals of the Basal Ganglia Circuitry Control Stress-Related Behaviors in Mice. Young Lee, et al. Mol Cells. 2020 Apr 30;43(4):360-372. PMC7191043, F5
Possible Homo sapiens genes, matched automatically to the figure's text: GYPE, GPI, MAP6

Caption: In response to a decrease in the activity of D2-MSNs, the amount of bridging collaterals is decreased (left) from the basal level (center). We hypothesize that the bridging collaterals innervate a distinct neuronal population from prototypic neurons that receive input from D2-MSNs in the GPe. These regulator neurons may be boosting the function of the indirect pathway (possibly by activating D2-MSNs, inhibiting GPe prototypic neurons, or inhibiting D1-MSNs). A decrease in inhibition produced by the bridiging collaterals may therefore result in increased behavioral inhibition. In contrast, an increase in bridging collaterals (right) may lead to greater suppressions on the regulator neurons, which results in increased action initiations. For the simplicity of the diagram, the subthalamic nucleus that receive input from the GPe is omitted.
